MNXR113679: cyclo(L-tyrosyl-L-tyrosyl),reduced ferredoxin:oxygen oxidoreductase (diarylbridge-forming)

Reaction: cyclo(L-tyrosyl-L-tyrosyl) (MNXM104162) + 2 a reduced ferredoxin [iron-sulfur] cluster (MNXM169) + 2 H(+) (MNXM1) + O2 (MNXM735438) = mycoclysin (MNXM106798) + 2 an oxidized ferredoxin [iron-sulfur] cluster (MNXM178) + 2 H2O (WATER)
Mass and charge balanced.
Compounds:
- cyclo(L-tyrosyl-L-tyrosyl) (MNXM104162; chebi:65063), C18H18N2O4, charge 0, SMILES O=C1N[C@@H](CC2=CC=C(O)C=C2)C(=O)N[C@H]1CC1=CC=C(O)C=C1
- a reduced ferredoxin [iron-sulfur] cluster (MNXM169; metacycM:Reduced-ferredoxins), Fe2S2*8, charge 1, SMILES [*][*][Fe+2]1([*][*])[S-2][Fe+3]([*][*])([*][*])[S-2]1
- H(+) (MNXM1; mnx:PROTON), H, charge 1, SMILES [H+]
- O2 (MNXM735438; chebi:15379), O2, charge 0, SMILES O=O
- mycoclysin (MNXM106798; chebi:71596), C18H16N2O4, charge 0, SMILES O=C1N[C@H]2CC3=CC(=C(O)C=C3)C3=C(O)C=CC(=C3)C[C@@H]1NC2=O
- an oxidized ferredoxin [iron-sulfur] cluster (MNXM178; metacycM:Oxidized-ferredoxins), Fe2S2*8, charge 2, SMILES [*][*][Fe+3]1([*][*])[S-2][Fe+3]([*][*])([*][*])[S-2]1
- H2O (WATER; mnx:WATER), H2O, charge 0, SMILES [H]O[H]
EC numbers: 1.14.19.70 (mycocyclosin synthase)

The same reaction in each source database:
- KEGG R10323 (cyclo(L-tyrosyl-L-tyrosyl),reduced ferredoxin:oxygen oxidoreductase (diarylbridge-forming)): Cyclo(L-tyrosyl-L-tyrosyl) + 2 Reduced ferredoxin + 2 H+ + Oxygen <=> Mycocyclosin + 2 Oxidized ferredoxin + 2 H2O
- MetaCyc RXN-14313: cyclo-(L-tyrosyl-L-tyrosyl) + 2 a reduced ferredoxin [iron-sulfur] cluster + 2 H+ + dioxygen => mycocyclosin + 2 an oxidized ferredoxin [iron-sulfur] cluster + 2 H2O
